The Ferrous Iron Transporter (IroT/MavN) Family (TC 2.A.132)

Transporter Classification Database family. Class 2: Electrochemical Potential-driven Transporters; subclass 2.A: Porters (uniporters, symporters, antiporters).

9.A.42 The Ferrous Iron Transporter (IroT/MavN) Family

Legionella pneumophila is a pathogenic bacterium commonly found in water. It can be transmitted to humans via inhalation of contaminated aerosols. Iron is known as a key requirement for the growth of L. pneumophila in the environment and within its hosts.Transcriptomic analyses were performed in standard versus iron restricted conditions, and lpp_2867 proved to be highly induced under iron-restricted conditions (Portier et al. 2015). Mutants lacking this gene were not affected for siderophore synthesis or utilization but were defective for growth on iron-depleted solid media and for ferrous iron uptake. As an 8 TMS membrane protein, an involvement in ferrous iron transport was suggested, and thus, it was named IroT, for iron transporter. iroT mutants are strongly impaired with respect to intracellular growth within their environmental hosts, Acanthamoeba castellanii and human macrophages.

The bacterial Icm/Dot (intracellular multiplication/defect in organelle trafficking) type IV secretion system (TC# 3.A.7.9.1) targets the bacterial-derived IroT, also called MavN (more regions allowing vacuolar colocalization N) protein to the surface of the Legionella-containing vacuole where this putative transmembrane protein facilitates intravacuolar iron acquisition (Isaac et al. 2015). The ΔmavN mutant exhibits a transcriptional iron-starvation signature before its growth is arrested during the very early stages of macrophage infection. This intracellular growth defect is rescued only by the addition of excess exogenous iron to the culture medium and not a variety of other metals. Consistent with MavN being a translocated substrate that plays an exclusive role during intracellular growth, the mutant shows no defect for growth in broth culture, even under severe iron-limiting conditions. Putative iron-binding residues within the MavN protein were identified, and point mutations in these residues resulted in defects specific for intracellular growth that are indistinguishable from the ΔmavN mutant (Isaac et al. 2015). This model of a bacterial protein inserting into host membranes to mediate iron transport provides a paradigm for how intravacuolar pathogens can use virulence-associated secretion systems to manipulate and acquire host iron.

As noted above, IroT/MavN facilitates intravacuolar iron acquisition from the host cytoplasm, bypassing the problem of Fe3+ insolubility and mobilization. Abeyrathna et al. 2019 developed a platform for purification and reconstitution of IroT in artificial lipid bilayer vesicles (proteoliposomes). By encapsulating the fluorescent reporter probe Fluozin-3, they found that IroT is a high-affinity ferrous iron transporter with very low transport capabilities for other essential transition metals. Mutational analysis revealed important residues in the transmembrane helices, soluble domains, and loops important for Fe2+ recognition and translocation. An iron:proton antiport mechanism was demonstrated, showing that IroT is a secondary carrier, using the high H+ intravacuolar concentration to drive iron uptake.